Pathway figure: Study on plasma amino acids and piperonamide as potential diagnostic biomarkers of non-small cell lung cancer
Paper: Study on plasma amino acids and piperonamide as potential diagnostic biomarkers of non-small cell lung cancer. Caifa Zhang, et al. Transl Cancer Res. 2022 May;11(5):1269-1284. PMC9189173, F7
Candidate Homo sapiens genes, from OCR of the figure and alias matching: SHMT2, PSAT1, AOC3, MAOB

Caption: Mapping of important pathways based on the results of metabolome and transcriptome integrated pathway analysis. The orange ellipse and the purple-red rounded rectangle contain the amino acid name and gene name, respectively.
